# Zinc
Organism: Mus musculus

Receptors in cell-cell communication lists:
1. Adrb2 (Beta-2 adrenergic receptor): listed by MEBOCOST; metabolite receptor
2. Gabra1 (Gamma-aminobutyric acid receptor subunit alpha-1): listed by MEBOCOST; metabolite receptor
3. Gabra2 (Gamma-aminobutyric acid receptor subunit alpha-2): listed by MEBOCOST; metabolite receptor
4. Gabra3 (Gamma-aminobutyric acid receptor subunit alpha-3): listed by MEBOCOST; metabolite receptor
5. Gabra4 (Gamma-aminobutyric acid receptor subunit alpha-4): listed by MEBOCOST; metabolite receptor
6. Gabra5 (Gamma-aminobutyric acid receptor subunit alpha-5): listed by MEBOCOST; metabolite receptor
7. Gabra6 (Gamma-aminobutyric acid receptor subunit alpha-6): listed by MEBOCOST; metabolite receptor
8. Glra1 (Glycine receptor subunit alpha-1): listed by MEBOCOST; metabolite receptor
9. Glra2 (Glycine receptor subunit alpha-2): listed by MEBOCOST; metabolite receptor
10. Glra3 (Glycine receptor subunit alpha-3): listed by MEBOCOST; metabolite receptor
11. Glrb (Glycine receptor subunit beta): listed by MEBOCOST; metabolite receptor
12. Gpr39 (G protein-coupled receptor 39): listed by MEBOCOST; metabolite receptor
13. Trpm1 (Transient receptor potential cation channel subfamily M member 1): listed by MEBOCOST; metabolite receptor; channel
14. Trpm2 (Transient receptor potential cation channel subfamily M member 2): listed by MEBOCOST; metabolite receptor